MNXR166446: reaction in the MetaNetX namespace

Reaction: NADH + H(+) + 3,7-dideoxy-D-threo-hepto-2,6-diuolosonate + NH4(+) = 2-amino-2,3,7-trideoxy-D-lyxo-hept-6-ulosonate + NAD(+) + H2O
Mass and charge balanced.
Compounds:
- NADH (MNXM10; chebi:57945), C21H27N7O14P2, charge -2, SMILES NC(=O)C1=CN([C@@H]2O[C@H](COP(=O)([O-])OP(=O)([O-])OC[C@H]3O[C@@H](N4C=NC5=C4N=CN=C5N)[C@H](O)[C@@H]3O)[C@@H](O)[C@H]2O)C=CC1
- H(+) (MNXM1; mnx:PROTON), H, charge 1, SMILES [H+]
- 3,7-dideoxy-D-threo-hepto-2,6-diuolosonate (MNXM4319; chebi:58868), C7H9O6, charge -1, SMILES CC(=O)[C@@H](O)[C@H](O)CC(=O)C(=O)[O-]
- NH4(+) (MNXM729302; chebi:28938), H4N, charge 1, SMILES [H][N+]([H])([H])[H]
- 2-amino-2,3,7-trideoxy-D-lyxo-hept-6-ulosonate (MNXM2775; chebi:58859), C7H13NO5, charge 0, SMILES CC(=O)[C@@H](O)[C@H](O)C[C@H]([NH3+])C(=O)[O-]
- NAD(+) (MNXM8; chebi:57540), C21H26N7O14P2, charge -1, SMILES NC(=O)C1=CC=C[N+]([C@@H]2O[C@H](COP(=O)([O-])OP(=O)([O-])OC[C@H]3O[C@@H](N4C=NC5=C4N=CN=C5N)[C@H](O)[C@@H]3O)[C@@H](O)[C@H]2O)=C1
- H2O (WATER; mnx:WATER), H2O, charge 0, SMILES [H]O[H]

The same reaction in each source database:
- Rhea 26010: 2-amino-2,3,7-trideoxy-D-lyxo-hept-6-ulosonate + NAD(+) + H2O = 3,7-dideoxy-D-threo-hepto-2,6-diuolosonate + NH4(+) + NADH + H(+)
